Organism: Homo sapiens
Source: DisGeNet, disease

Members (21):
1. BCL10, BCL2, BCL6, BHMT, CASP10, CBS, CHEK2, CSF2, CSF3, CYP2E1, EPHX1, FPGS, HLA-DRB1, IFNA2, MTHFR, PRF1, RAD54B, RAD54L, SHMT1, TFRC, TYMS

Category: Low Grade Lymphoma (neoplasm)